progesterone (Homo sapiens): relations recorded in Comparative Toxicogenomics Database

progesterone is used to produce (20S)-20-hydroxypregn-4-en-3-one [PMID 8486699]; 5alpha-pregnane-3,20-dione.